GTP-binding protein Di-Ras2 (gene DIRAS2, UniProt Q96HU8, HMDBP08348, locus 9q22.2); also called Distinct subgroup of the Ras family member 2

Organism: Homo sapiens
EC: 3.6.5.-
Location: Cell membrane; Lipid-anchor; Cytoplasmic side (Potential)
General function: Involved in GTP binding
Specific function: Displays low GTPase activity and exist predominantly in the GTP-bound form
Domains: Ras (PF00071)

Associated metabolites:
Guanosine triphosphate

Gene Ontology:
Component: intracellular; membrane; cell part
Function: binding; purine nucleotide binding; nucleotide binding; catalytic activity; hydrolase activity; hydrolase activity, acting on acid anhydrides; hydrolase activity, acting on acid anhydrides, in phosphorus-containing anhydrides; pyrophosphatase activity; gtpase activity; nucleoside-triphosphatase activity; guanyl nucleotide binding; gtp binding; guanyl ribonucleotide binding
Process: biological regulation; regulation of biological process; regulation of cellular process; signal transduction; small gtpase mediated signal transduction; intracellular signal transduction

References:
PMID 14702039, PMID 15489334, PMID 15164053, PMID 12194967